Pathway figure: Controversial Role of Glucose-6-Phosphate Dehydrogenase Deficiency on Cardiovascular Disease: A Narrative Review
Paper: The Controversial Role of Glucose-6-Phosphate Dehydrogenase Deficiency on Cardiovascular Disease: A Narrative Review. Maria Pina Dore, et al. Oxid Med Cell Longev. 2021;2021:5529256. PMC8110402, F1

Caption: Pentose phosphate pathway (PPP) and glucose 6-phosphate dehydrogenase (G6PD) in nucleated cells. The NADPH provides reducing equivalents for antioxidant defense and reductive biosynthesis and NADPH oxidase for generation of superoxide anions. The G6PD is required to maintain a normal NADPH/NADP ratio which in turn regulates the glutathione (γ-L-glutamyl-L-cysteinylglycine, GSH) biosynthesis. The GSH is a sulfhydryl-containing compound present in all mammalian cells. The redox-active thiol group in GSH is essential in the regulation of disulfide bonds of proteins and to detoxify oxidant compounds. The function of GSH as an antioxidant is efficient when the free thiol is maintained. This is accomplished by the reaction catalyzed by the NADPH-dependent glutathione-disulfide reductase (GSR) that reduces glutathione disulfide (GSSG) into the form with a free thiol (GSH). In G6PD deficiency, the decreased supply of NADPH limits the GSH regeneration and in turn the disposal of oxidants. The NADPH produced in the PPP is also a substrate for nitric oxide synthase (NOS) for the release of nitric oxide (NO) and for NADPH oxidase for the release of superoxide anion. In G6PD deficiency, NO depletion leads to the decreased neutralization of superoxide anion and other free radicals.
